Relations of Homo sapiens UBXN1 in Comparative Toxicogenomics Database, through Pathway Commons
Pathway Commons computed the links between genes from records about chemicals. Many just mean that two genes share a chemical or a treatment in the cited papers.

UBXN1 has its expression controlled by FGF2 [PMID 37664457].
UBXN1 has its state changed by AQP7 [PMID 11972053, 32406909]; AQP9 [PMID 11972053, 19341753, 32406909]; AS3MT [PMID 28537708, 32406909]; CTSL [PMID 23968587, 32406909]; GSTO1 [PMID 16930657, 32406909]; OGA; PNP [PMID 12928150, 19248796, 32406909]; SLCO1B1 [PMID 16479312, 32406909].
UBXN1 is affected by (+)-catechin [PMID 24763279]; D-glucitol [PMID 15362974]; FR900359 [PMID 37730182]; N(alpha)-methyl-L-tryptophan [PMID 31054353]; N-benzyloxycarbonyl-L-leucyl-L-leucyl-L-leucinal [PMID 15362974]; Selenium [PMID 19244175]; arsenite(3-) [PMID 32406909]; atrazine [PMID 22378314]; bisphenol A [PMID 31675489]; chloropicrin [PMID 26352163]; copper(II) sulfate [PMID 19549813]; cyclosporin A [PMID 25562108]; diethylstilbestrol [PMID 36621641]; disodium selenite [PMID 18175754]; diuron [PMID 35967413]; doxorubicin [PMID 29803840]; enzyme inhibitor [PMID 23301498]; ivermectin [PMID 32959892]; lactacystin [PMID 15362974]; methotrexate [PMID 24449571]; methyl methanesulfonate [PMID 23649840]; naphthoquinone [PMID 23811387]; ozone [PMID 35430440]; sodium arsenite [PMID 15362974, 17879257]; sunitinib [PMID 31533062].
UBXN1 is affected by trichostatin A [PMID 28542535]; valproic acid [PMID 29154799].
UBXN1 is in a complex with G3BP1; NGLY1; PSMD4; VCP [PMID 14681455, 18775313, 33712450, 36825201].